MNXR148418: leukotriene-B4 20-monooxygenase

Reaction: leukotriene B4 + a reduced flavin + O2 = 20-hydroxy-leukotriene B4 + an oxidized flavin + H2O
Not balanced or not checked.
Compounds:
- leukotriene B4 (MNXM1368516; chebi:57461), C20H31O4, charge -1, SMILES CCCCC/C=C\C[C@@H](O)/C=C/C=C/C=C\[C@@H](O)CCCC(=O)[O-]
- a reduced flavin (MNXM728238; chebi:62787), C12H11N4O2*, charge 0, SMILES [*]N1C2=CC(C)=C(C)C=C2NC2=C1NC(=O)NC2=O
- O2 (MNXM735438; chebi:15379), O2, charge 0, SMILES O=O
- 20-hydroxy-leukotriene B4 (MNXM727151; chebi:57460), C20H31O5, charge -1, SMILES O=C([O-])CCC[C@H](O)/C=C\C=C\C=C\[C@H](O)C/C=C\CCCCCO
- an oxidized flavin (MNXM729100; chebi:60531), C12H8N4O2*, charge -1, SMILES [*]N1C2=CC(C)=C(C)C=C2N=C2C(=O)[N-]C(=O)N=C21
- H2O (WATER; mnx:WATER), H2O, charge 0, SMILES [H]O[H]
EC numbers: 1.14.14.94 (leukotriene-B4 20-monooxygenase)

The same reaction in each source database:
- MetaCyc LEUKOTRIENE-B4-20-MONOOXYGENASE-RXN: leukotriene B4 + dioxygen + a reduced [NADPH-hemoprotein reductase] => 20-hydroxy-leukotriene B4 + an oxidized [NADPH-hemoprotein reductase] + H2O
